Curated chemical-gene interactions, Comparative Toxicogenomics Database
Organism: Rattus norvegicus

Effects on cell and tissue processes:
- [Tobacco Smoke Pollution affects lipid homeostasis] which results in decreased abundance of the compound, in Serum (PMID 29545142)
- [4-(N-methyl-N-nitrosamino)-1-(3-pyridyl)-1-butanone results in increased positive regulation of phospholipase A2 activity] which results in decreased abundance of the compound, in Lung (PMID 24835565)
- [N'-nitrosonornicotine results in increased positive regulation of phospholipase A2 activity] which results in decreased abundance of the compound, in Lung (PMID 24835565)
- [Caffeine affects regulation of metabolic process] which results in decreased abundance of the compound, in Serum (PMID 31568846)

Compound: Phosphatidylethanolamines (MeSH D010714)
